Complex: Anaphase-promoting complex, mfr1 variant
Organism: Schizosaccharomyces pombe 972h-
Complex Portal accession: CPX-766
Also called: apc1-apc2-apc3-apc4-apc5-apc8-apc10-apc11-apc13-apc14-apc15-cut9-hcn1-mfr1 complex; Anaphase-Promoting Complex; Anaphase Promoting Complex/Cyclosome; APC/C; APC; Cyclosome

APC, a key regulator of cell cycle progression, is a conserved E3 ubiqutin ligase which facilitates multiubiqutination of cell cycle proteins, including cyclins, so marking them for proteasomal destruction. Generally believed that APC acts as a scaffold that brings E2 enzymes and substrates into close proximity. APC activity is required for metaphase-anaphase transition, mitotic exit, G1 phase and DNA replication. Targets securin for destruction, which is necessary for chromosome segregation. APC seems to have similar function in meiosis. Co-activators, Slp1 and Srw1/Ste9, associate with APC core complex (CPX-763) at specific stages of cell cycle, and are thought to be involved in substrate specificity. APC-Slp1 (CPX-764) is active in presence of high cyclin-cdk activity in M phase but after metaphase when cyclin-cdk activity decreases, Srw1/Ste9 is dephosphorylated, Slp1 is degraded and APC-Srw1/Ste9 (CPX-765)activated. Mfr1/Fzr1 is meiotic co-activator required for sporulation. All APC co-activators, characterized by the presence of sequence elements, C-box and the IR-tail, that mediate their binding to APC, contain a C-terminal WD40 domain, predicted to fold into a propeller-like structure, believed to recognize APC substrates by interacting with specific recognition elements in substrates, D-boxes and KEN-boxes. Genetic inactivation of APC is lethal.

Properties: Contains subunits with cullin and RING-finger domains.

Gene Ontology: anaphase-promoting complex (GO:0005680); anaphase-promoting complex-dependent proteasomal ubiquitin-dependent protein catabolic process (GO:0031145); regulation of meiotic cell cycle (GO:0051445); regulation of ubiquitin-protein ligase activity (GO:1904666)

Components:
- hcn1 (Anaphase-promoting complex subunit hcn1, UniProt O13916)
- apc14 (Anaphase-promoting complex subunit 14, UniProt O42659)
- cut20 (Anaphase-promoting complex subunit 4, UniProt O42839)
- apc10 (Anaphase-promoting complex subunit 10, UniProt O42971)
- apc13 (Anaphase-promoting complex subunit 13, UniProt O74358)
- mfr1 (Meiotic fizzy-related protein 1, UniProt O94423)
- cut23 (Anaphase-promoting complex subunit 8, UniProt O94556)
- apc15 (Anaphase-promoting complex subunit 15, UniProt O94688)
- nuc2 (Anaphase-promoting complex subunit 3, UniProt P10505)
- cut9 (Anaphase-promoting complex subunit cut9, UniProt P41889)
- apc2 (Anaphase-promoting complex subunit 2, UniProt Q874R3)
- apc5 (Anaphase-promoting complex subunit 5, UniProt Q9P4W7)
- cut4 (Anaphase-promoting complex subunit 1, UniProt Q9URV2)
- apc11 (Anaphase-promoting complex subunit 11, UniProt Q9UT86)

EC: 6.3.2.19
Evidence: biological system reconstruction evidence based on inference from background scientific knowledge used in manual assertion (ECO:0005547)
References: PMID 9695848, PMID 15678131, PMID 16896351, PMID 16364911, PMID 10921876, PMID 15797379